receptor
Organism: Homo sapiens
Source: Almen2009, functional category of intercellular communication

Members (1030):
- ACKR1, ACKR2, ACKR3, ACKR4, ACVR1, ACVR1B, ACVR1C, ACVR2A, ACVR2B, ADGRA2, ADGRB2, ADGRB3, ADGRD1, ADGRD2, ADGRE4P, ADGRE5, ADGRF2P, ADGRF3, ADGRF5, ADGRG1, ADGRG2, ADGRG4, ADGRG6, ADGRG7, ADGRL1, ADGRL3, ADGRL4, ADGRV1, ADIPOR1, ADIPOR2, ADORA2A, ADORA2B, ADORA3, ADRA1B, ADRA1D, ADRA2B, ADRA2C, ADRB1, ADRB2, ADRB3, AGTR2, AMHR2, APLNR, AVPR1B, AXL, BDKRB1, BDKRB2, BMPR1A, BMPR2, BOC
- BRS3, C3AR1, C5AR1, C5AR2, CASR, CCKAR, CCR1, CCR10, CCR3, CCR4, CCR6, CCR7, CCR8, CCR9, CCRL2, CD101, CD180, CD1A, CD1C, CD1E, CD200R1L, CD207, CD226, CD248, CD27, CD300A, CD300C, CD300LD, CD300LF, CD300LG, CD36, CD40, CD68, CD69, CD72, CDON, CELSR1, CELSR2, CELSR3, CHRM1, CHRM3, CHRM5, CLEC10A, CLEC12A, CLEC12B, CLEC17A, CLEC1A, CLEC1B, CLEC2D, CLEC2L
- CLEC4A, CLEC4C, CLEC4D, CLEC4E, CLEC4G, CLEC4M, CLEC5A, CLEC6A, CLEC7A, CLEC9A, CLECL1P, CMKLR1, CMKLR2, CNR1, CNR2, CNTFR, CNTNAP1, CNTNAP2, CNTNAP3, CNTNAP3B, CNTNAP5, COLEC12, CRHR2, CRLF1, CSF1R, CSF2RB, CSF3R, CX3CR1, CXADR, CXCR1, CXCR2, CXCR3, CXCR4, CXCR5, CXCR6, CYSLTR1, CYSLTR2, DCC, DDR1, DDR2, DERL1, DERL2, DERL3, DGCR2, DRD1, DRD2, DRD3, DRD4, DRD5, EDA2R
- EDNRA, EDNRB, EGFR, EPHA1, EPHA10, EPHA3, EPHA4, EPHA7, EPHA8, EPHB1, EPHB2, EPHB3, EPHB4, EPOR, ERBB2, ERBB3, ERBB4, F2R, F2RL1, F2RL2, F2RL3, FCER2, FCGR1A, FCGR2A, FCGR2C, FCGRT, FCMR, FCRL1, FCRL2, FCRL3, FCRL6, FFAR1, FFAR2, FFAR3, FFAR4, FGFR1, FLT1, FLT4, FPR1, FPR2, FPR3, FSHR, FZD1, FZD10, FZD2, FZD3, FZD5, FZD7, FZD8, FZD9
- GABBR1, GABBR2, GALR1, GALR2, GALR3, GHR, GHRHR, GHSR, GIPR, GLP1R, GLP2R, GNRHR, GNRHR2, GPA33, GPBAR1, GPR101, GPR107, GPR119, GPR12, GPR132, GPR135, GPR139, GPR146, GPR148, GPR15, GPR150, GPR151, GPR152, GPR153, GPR156, GPR157, GPR158, GPR162, GPR17, GPR171, GPR173, GPR174, GPR176, GPR179, GPR18, GPR182, GPR183, GPR19, GPR20, GPR21, GPR22, GPR25, GPR26, GPR27, GPR3
- GPR31, GPR32, GPR33, GPR34, GPR37, GPR37L1, GPR39, GPR4, GPR42, GPR50, GPR52, GPR55, GPR61, GPR62, GPR63, GPR65, GPR75, GPR78, GPR82, GPR83, GPR84, GPR85, GPR87, GPR88, GPRC5A, GPRC5D, GPRC6A, GRM1, GRM2, GRM3, GRM4, GRM5, GRPR, GUCY2C, GUCY2F, HCAR1, HCAR3, HCRTR1, HCRTR2, HRH1, HRH3, HRH4, HTR1A, HTR1B, HTR1D, HTR1E, HTR1F, HTR2A, HTR2B, HTR2C
- HTR5A, HTR6, IFNAR1, IFNAR2, IFNGR1, IFNLR1, IGDCC3, IGDCC4, IGF1R, IGSF1, IGSF5, IGSF6, IGSF8, IL10RA, IL11RA, IL12RB2, IL13RA1, IL13RA2, IL15RA, IL17RA, IL17RB, IL17RC, IL17RD, IL17REL, IL18R1, IL18RAP, IL1R1, IL1R2, IL1RAP, IL1RAPL1, IL1RAPL2, IL1RL1, IL20RA, IL20RB, IL22RA1, IL23R, IL2RA, IL2RG, IL31RA, IL3RA, IL4R, IL5RA, IL6R, IL6ST, IL7R, IL9R, INSRR, ITGA1, ITGA10, ITGA11
- ITGA2, ITGA2B, ITGA3, ITGA5, ITGA6, ITGA7, ITGA8, ITGA9, ITGAL, ITGAV, ITGB1, ITGB2, ITGB3, ITGB4, ITGB6, ITGB7, ITGB8, KDELR1, KDELR2, KDELR3, KDR, KIR2DL1, KIR2DL5B, KIR2DS1, KIR2DS3, KIR2DS4, KIR2DS5, KIR3DL3, KISS1R, KIT, KLRB1, KLRC1, KLRC3, KLRD1, KLRF1, KLRG1, KLRG2, LAMP3, LAYN, LDLR, LEPR, LGR4, LGR6, LHCGR, LIFR, LILRA2, LILRA3, LILRA4, LILRA5, LILRB5
- LPAR2, LPAR4, LPAR6, LRP1, LRP10, LRP11, LRP12, LRP2, LRP3, LRP5, LRP6, LRP8, LTB4R, LTB4R2, LTBR, LTK, LY75, MARCO, MAS1, MAS1L, MC1R, MC2R, MC3R, MC4R, MC5R, MCHR1, MCHR2, MEGF10, MEGF11, MERTK, MET, MLNR, MMD, MMD2, MPL, MRC1, MRC2, MRGPRD, MRGPRF, MRGPRG, MRGPRX2, MRGPRX3, MRGPRX4, MST1R, MTNR1A, MTNR1B, NCR1, NCR2, NCR3, NECTIN1
- NECTIN2, NECTIN4, NEO1, NGFR, NMBR, NMUR1, NMUR2, NOTCH2, NOTCH3, NOTCH4, NPBWR1, NPBWR2, NPFFR1, NPFFR2, NPR1, NPR2, NPR3, NPSR1, NPY1R, NPY2R, NPY4R, NPY6R, NRP2, NRXN1, NRXN2, NRXN3, NTRK1, NTRK3, NTSR1, NTSR2, OLR1, OPN1LW, OPN1MW, OPN1SW, OPN3, OPN5, OPRD1, OPRK1, OPRL1, OPRM1, OR10A2, OR10A3, OR10A6, OR10A7, OR10AD1, OR10AG1, OR10C1, OR10D3, OR10D4P, OR10G2
- OR10G3, OR10G6, OR10G7, OR10H1, OR10H2, OR10H3, OR10H4, OR10H5, OR10J1, OR10J3, OR10J4, OR10J6P, OR10K1, OR10K2, OR10Q1, OR10R2, OR10T2, OR10V1, OR10X1, OR10Z1, OR11A1, OR11G2, OR11H1, OR11H12, OR11H2, OR11H4, OR11H6, OR11H7, OR11L1, OR12D2, OR12D3, OR13A1, OR13C2, OR13C3, OR13C4, OR13C5, OR13C6P, OR13C8, OR13C9, OR13D1, OR13F1, OR13G1, OR13H1, OR13J1, OR14A2, OR14C36, OR14I1, OR14J1, OR14L1, OR1A1
- OR1A2, OR1B1, OR1C1, OR1D2, OR1E1, OR1E3, OR1F1, OR1F12P, OR1F2P, OR1I1, OR1J1, OR1J4, OR1K1, OR1L1, OR1L3, OR1L4, OR1L6, OR1L8, OR1M1, OR1N2, OR1P1, OR1Q1, OR1S1, OR1S2, OR2A1, OR2A12, OR2A2, OR2A25, OR2A4, OR2A5, OR2A7, OR2AE1, OR2AG1, OR2AG2, OR2AK2, OR2AP1, OR2AT4, OR2B11, OR2B2, OR2B3, OR2B6, OR2C1, OR2D2, OR2D3, OR2F1, OR2F2, OR2G6, OR2H1, OR2H2, OR2I1
- OR2J1, OR2J2, OR2J3, OR2L13, OR2L2, OR2L3, OR2L5, OR2L8, OR2M2, OR2M3, OR2M4, OR2M5, OR2M7, OR2S2, OR2T1, OR2T10, OR2T11, OR2T12, OR2T2, OR2T27, OR2T29, OR2T3, OR2T33, OR2T4, OR2T5, OR2T6, OR2T8, OR2V1, OR2V2, OR2W1, OR2W3, OR2W5P, OR2W6P, OR2Y1, OR2Z1, OR3A2, OR3A3, OR3A4P, OR4A16, OR4A4P, OR4A5, OR4A8, OR4B1, OR4C11, OR4C16, OR4C45, OR4C46, OR4C6, OR4D1, OR4D10
- OR4D11, OR4D2, OR4D5, OR4D6, OR4D9, OR4E1, OR4E2, OR4F17, OR4F21, OR4F3, OR4F4, OR4F5, OR4F6, OR4K1, OR4K13, OR4K14, OR4K15, OR4K2, OR4K5, OR4L1, OR4M1, OR4M2, OR4N2, OR4N4, OR4N5, OR4Q2, OR4Q3, OR4S1, OR4S2, OR4X1, OR4X2, OR51A2, OR51A4, OR51A7, OR51B2, OR51B4, OR51B5, OR51B6, OR51D1, OR51F1, OR51F2, OR51G1, OR51G2, OR51H1, OR51I1, OR51I2, OR51J1, OR51L1, OR51Q1, OR51S1
- OR51V1, OR52A1, OR52A4P, OR52A5, OR52B2, OR52B4, OR52B6, OR52D1, OR52E1, OR52E2, OR52E4, OR52E8, OR52H1, OR52I1, OR52I2, OR52J3, OR52K1, OR52L1, OR52L2P, OR52M1, OR52N1, OR52N2, OR52N4, OR52N5, OR52P1, OR52Z1P, OR56A1, OR56A3, OR56A5, OR56B1, OR56B2, OR56B4, OR5A1, OR5A2, OR5AC1, OR5AL1, OR5AN1, OR5AR1, OR5AS1, OR5AU1, OR5B12, OR5B17, OR5B2, OR5B21, OR5B3, OR5D13, OR5D14, OR5D16, OR5F1, OR5G3
- OR5H1, OR5H15, OR5H2, OR5H6, OR5I1, OR5J2, OR5K2, OR5K3, OR5K4, OR5L1, OR5L2, OR5M1, OR5M10, OR5M11, OR5M8, OR5M9, OR5P2, OR5P3, OR5T1, OR5T2, OR5T3, OR5V1, OR5W2, OR6A2, OR6B1, OR6C1, OR6C2, OR6C3, OR6C6, OR6C65, OR6C70, OR6C74, OR6C75, OR6C76, OR6F1, OR6J1, OR6K2, OR6K3, OR6K6, OR6M1, OR6N1, OR6N2, OR6P1, OR6Q1, OR6S1, OR6T1, OR6X1, OR6Y1, OR7A10, OR7A17
- OR7A2P, OR7A5, OR7C1, OR7D2, OR7D4, OR7E24, OR7G3, OR8A1, OR8B12, OR8B3, OR8B4, OR8D1, OR8D2, OR8D4, OR8G1, OR8G2P, OR8G3, OR8H1, OR8H2, OR8H3, OR8I2, OR8J1, OR8J2, OR8J3, OR8K1, OR8K3, OR8S1, OR8U3, OR8U8, OR8U9, OR9A1P, OR9A2, OR9A4, OR9G1, OR9G4, OR9G9, OR9I1, OR9K2, OR9Q1, OSMR, OXER1, OXGR1, OXTR, P2RY1, P2RY10, P2RY12, P2RY13, P2RY14, P2RY2, P2RY4
- P2RY6, P2RY8, PAQR3, PAQR4, PAQR5, PAQR7, PAQR9, PDGFRA, PDGFRB, PEAR1, PIGR, PKDCC, PLA2R1, PLXNA1, PLXNA3, PLXNA4, PLXNB1, PLXNB2, PLXNB3, PLXNC1, PLXND1, PRLHR, PRLR, PROKR1, PROKR2, PRTG, PTAFR, PTCH1, PTCH2, PTGDR, PTGDR2, PTGER1, PTGER2, PTGER4, PTGFR, PTK7, PTPRB, PTPRF, PTPRG, PTPRH, PTPRN, PTPRN2, PTPRQ, PTPRS, PTPRT, PTPRU, PVR, QRFPR, RAMP1, RAMP3
- RELT, RET, RGR, RHO, ROBO1, ROBO2, ROBO3, ROBO4, ROR1, ROR2, ROS1, RRH, RXFP2, RXFP3, RXFP4, S1PR1, S1PR2, S1PR3, S1PR4, S1PR5, SCARB1, SCARB2, SCARF1, SCTR, SDC1, SDC2, SDC3, SELP, SIGIRR, SLC52A1, SLC52A2, SLC52A3, SMO, SORCS1, SORCS2, SSTR1, SSTR2, SSTR3, SSTR4, SSTR5, STAB1, STAB2, SUCNR1, TAAR1, TAAR2, TAAR3P, TAAR5, TAAR6, TAAR8, TAAR9
- TACR1, TACR2, TACR3, TAS1R1, TAS1R2, TAS1R3, TAS2R1, TAS2R10, TAS2R13, TAS2R16, TAS2R19, TAS2R20, TAS2R3, TAS2R30, TAS2R31, TAS2R38, TAS2R39, TAS2R4, TAS2R40, TAS2R41, TAS2R42, TAS2R43, TAS2R46, TAS2R5, TAS2R50, TAS2R60, TAS2R7, TAS2R8, TAS2R9, TBXA2R, TFR2, TFRC, TGFBR1, TGFBR2, TIE1, TLR1, TLR10, TLR2, TLR3, TLR4, TLR6, TLR7, TMIGD3, TNFRSF10A, TNFRSF10B, TNFRSF10D, TNFRSF11A, TNFRSF13B, TNFRSF13C, TNFRSF14
- TNFRSF17, TNFRSF19, TNFRSF1B, TNFRSF21, TNFRSF25, TNFRSF4, TNFRSF8, TNFRSF9, TRBV7-9, TREM1, TREML1, TREML4, TRHR, TSHR, TYRO3, UNC5A, UNC5B, UNC5C, UNC5CL, UNC5D, UTS2R, VIPR1, VIPR2, VLDLR, VN1R1, VN1R2, VN1R3, VN1R4, VN1R5, XCR1